F7
Organism: Homo sapiens
Protein name: Coagulation factor VII

Receptors in cell-cell communication lists:
F3 (Tissue factor): listed by Baccin 2019 (via LIANA), CellTalkDB, ConnectomeDB2025, EMBRACE (via LIANA), LIANA consensus, LRdb, NicheNet v1, NicheNet v2, OmniPath ligrecextra, Ramilowski 2015, connectomeDB2020, iTALK; secreted ligand; literature supported; stimulation; PMID 12787023, 9925787, 20045964, 8598903, 16621549, 25241761, 26694616, 15664864, 8940045, 16757484, 9414278, 31801825, 15913999, 16412633, 15504346, 16289811, 12954057, 17505107, 15522303, 18640965, 17456045, 15629154, 16510984, 16487703, 16125385, 16460932, 17145710, 15607748
F10 (Coagulation factor X): listed by NicheNet v2
F9 (Coagulation factor IX): listed by NicheNet v2